Beta-catenin in the canonical Wnt signaling pathway
Roles of β-catenin protein in non-small cell lung cancer (Review). Lina Peng, et al. Oncol Lett. 2025 Dec;30(6). PMC12519066, F1

Role of β-catenin in the canonical Wnt signaling pathway. In the absence of the Wnt ligand, cytosolic β-catenin binds to the destruction complex, leading to its degradation. During this state, TCF/LEF transcription factors are bound to co-repressor proteins and cannot initiate transcription. When Wnt ligands bind to Frizzled receptors and LRP5/6, Dvl is activated, which inactivates the destruction complex. This inhibits β-catenin phosphorylation and degradation, allowing cytoplasmic β-catenin to accumulate and translocate into the nucleus. There, it can bind TCF/LEF transcription factors, thereby activating the transcription of Wnt target genes and promoting cell proliferation and epithelial-mesenchymal transition. TCF/LEF, T-cell factor/lymphoid enhancer factor; LRP5/6, low-density lipoprotein receptor-related protein 5/6; Dvl, Dishevelled; co-repressor pro, co-repressor protein; EMT, epithelial-mesenchymal transition; CK1, casein kinase-1; APC, adenomatous polyposis coli; βTrCP, β-transducin repeat-containing protein; DKK1, Dickkopf-1

Automatic matches of the figure's words to Homo sapiens gene names (unchecked): CDH1, CTNNB1, LRP6, LRP5, APC, DKK1
